Ortholog: small subunit ribosomal protein S12
KEGG ortholog K02950
Symbol: RP-S12, MRPS12, rpsL

## Pathways
* Ribosome (map03010)

## Functional classification
* KEGG Orthology (KO) > Brite Hierarchies > Protein families: genetic information processing > Ribosome
* Ribosome > Ribosomal proteins > Mitochondria/ Chloroplast > Small subunit
* Ribosome > Ribosomal proteins > Bacteria > Small subunit
* Ribosome > Ribosomal proteins > Archaea > Small subunit
* Ribosomal proteins [br01610.html] > Ribosomal proteins in prokaryotes and eukaryotes

## Genes in model organisms
* Homo sapiens (human): MRPS12
* Mus musculus (house mouse): Mrps12
* Drosophila melanogaster (fruit fly): tko
* Caenorhabditis elegans (nematode): mrps-12
* Saccharomyces cerevisiae (budding yeast): MRPS12
* Arabidopsis thaliana (thale cress): AT2G07675, rps12
* Escherichia coli K-12 MG1655: rpsL
* Bacillus subtilis subsp. subtilis 168: rpsL
* Rattus norvegicus (rat): Mrps12
* Danio rerio (zebrafish): mrps12
* Schizosaccharomyces pombe (fission yeast): mrps12
* Oryza sativa japonica (Japanese rice): 107279592, rps12
* Mycobacterium tuberculosis H37Rv: rpsL
* Pseudomonas aeruginosa PAO1: rpsL
* Synechocystis sp. PCC 6803: rps12

## Cross-references
* COG: COG0048
* GO: 0005763 0022627

## References
* Agarwal D et al. Error-prone and error-restrictive mutations affecting ribosomal protein S12. J Mol Biol 410:1-9 (2011) doi:10.1016/j.jmb.2011.04.068
* Fujita K et al. Cross-genomic analysis of the translational systems of various organisms. J Ind Microbiol Biotechnol 27:163-9 (2001) doi:10.1038/sj.jim.7000093
